Reaction: UTP + cytidine = UDP + CMP + H(+)
Mass and charge balanced.
Compounds:
- UTP (MNXM1101474; chebi:46398), C9H11N2O15P3, charge -4, SMILES O=C1C=CN([C@@H]2O[C@H](COP(=O)([O-])OP(=O)([O-])OP(=O)([O-])[O-])[C@@H](O)[C@H]2O)C(=O)N1
- cytidine (MNXM1363925; chebi:17562), C9H13N3O5, charge 0, SMILES NC1=NC(=O)N([C@@H]2O[C@H](CO)[C@@H](O)[C@H]2O)C=C1
- UDP (MNXM1102128; chebi:58223), C9H11N2O12P2, charge -3, SMILES O=C1C=CN([C@@H]2O[C@H](COP(=O)([O-])OP(=O)([O-])[O-])[C@@H](O)[C@H]2O)C(=O)N1
- CMP (MNXM1103302; chebi:60377), C9H12N3O8P, charge -2, SMILES NC1=NC(=O)N([C@@H]2O[C@H](COP(=O)([O-])[O-])[C@@H](O)[C@H]2O)C=C1
- H(+) (MNXM1; mnx:PROTON), H, charge 1, SMILES [H+]

The same reaction in each source database:
- BiGG: CMP C9H12N3O8P + UDP C9H11N2O12P2 = Cytidine + UTP C9H11N2O15P3
- BiGG: CMP C9H12N3O8P + H+ + UDP C9H11N2O12P2 = Cytidine + UTP C9H11N2O15P3
- ModelSEED: UTP + Cytidine = UDP + CMP + H+
- VMH: UTP + Cytidine => h + CMP + UDP

Names: UTP cytidine 5'-phosphotransferase; UTP:cytidine 5'-phosphotransferase; R00516; uridine/cytidine kinase
EC numbers: 2.7.1.48 (uridine/cytidine kinase)
Source identifiers: BiGG UCPP, BiGG UTCY, ModelSEED rxn00368, VMH CYTDK4
MetaNetX MNXR189000
